Classical Complement Pathway (SMP0064047, PW065057)

Organism: Homo sapiens
Category: Protein Pathway / Immunological; Cellular Response

Summary
The classical complement pathway is a pathway that is responsible for activating the complement system within the immune system. This pathway begins with the activation of antibodies IgM and IgG. Protein C3 is created, and after a series of reactions, cleaves the C5 protein. This brings phagocytes to the infected area and sets the stage for the coming together of the membrane attack complex (MAC). This complex targets the cell and creates an opening in the membrane, which leads to cell lysis and death.

Proteins
Complement C5a (C5, P01031); Complement C4-A (C4A, P0C0L4); Complement C4-B (C4B, P0C0L5); Complement component C8 alpha chain (C8A, P07357); Complement component C7 (C7, P10643); Complement component C6 (C6, P13671); Complement component C9 (C9, P02748); Complement C5b (C5, P01031); Complement C5 (C5, P01031); Complement C2-B (C2, P06681); Complement C2 (C2, P06681); Complement C2-A (C2, P06681); Complement C1s subcomponent precursor (C1S, P09871); Complement C1r subcomponent (C1R, P00736); Complement C1q subcomponent subunit C (C1QC, P02747); Complement C1q subcomponent subunit B (C1QB, P02746); Complement C1q subcomponent subunit A (C1QA, P02745); Complement C3 (C3, P01024); Complement C3a (C3, P01024); Complement C3b (C3, P01024)

Metabolites
Calcium

Steps
1. Complement C2 (C2) => Complement C2-B (C2) + Complement C2-A (C2)
2. Complement C3 (C3) => Complement C3b (C3) + Complement C3a (C3)
3. Complement C4 (C4A, C4B) => Complement C4-A (C4A) + Complement C4-B (C4B)
4. Complement C4-B (C4B) + Complement C2-A (C2) => C3C5 convertase (2) (C4B, C2)
5. Complement C3b (C3) + C3C5 convertase (2) (C4B, C2) => C2a,C3b,C4b Convertase (C3, C4B, C2)
6. Complement C5 (C5) => Complement C5a (C5) + Complement C5b (C5)
7. C2a,C3b,C4b Convertase (C3, C4B, C2) + Complement C5b (C5) => C2a,C3b,C4b,C5b convertase (C3, C4B, C2, C5)
8. C2a,C3b,C4b,C5b convertase (C3, C4B, C2, C5) + Complement component C6 (C6) => C2a,C3b,C4b,C5b convertase (Homo sapiens)_Complement component C6 (Homo sapiens) (C3, C4B, C2, C5, C6)
9. C2a,C3b,C4b,C5b convertase (Homo sapiens)_Complement component C6 (Homo sapiens) (C3, C4B, C2, C5, C6) + Complement component C7 (C7) => C2a,C3b,C4b Convertase (C3, C4B, C2) + C5,C6,C7 convertase (C7, C6, C5)
10. C5,C6,C7 convertase (C7, C6, C5) + Complement component C8 alpha chain (C8A) => Complement component C8  (Homo sapiens)_C5,C6,C7 convertase (Homo sapiens) (C7, C6, C5, C8A)
11. Complement component C8  (Homo sapiens)_C5,C6,C7 convertase (Homo sapiens) (C7, C6, C5, C8A) + Complement component C9 (C9) => MAC (Membrane Attack Complex) (C7, C8A, C9, C6, C5)
12. Calcium + Complement C1r subcomponent (C1R) + Complement C1s subcomponent precursor (C1S) => C1r,C1s Complex (C1R, C1S)
13. C1r,C1s Complex (C1R, C1S) + Complement C1q (C1QA, C1QB, C1QC) => Complement C1q (Homo sapiens)_C1r,C1s Complex (Homo sapiens) (C1R, C1S, C1QA, C1QB, C1QC)

Regulation
[Complement C1q:C1r,C1s Complex] activates (+) Complement C2 (C2) with Mg++
[Complement C1q:C1r,C1s Complex] activates (+) Complement C4 (C4A, C4B)

References
PMID 8575831, PMID 9759862, PMID 14989716, PMID 1988494, PMID 8012361, PMID 2949737, PMID 2493504, PMID 8326124